hexadecanedioic acid
Homo sapiens, Comparative Toxicogenomics Database, MeSH C012346

Effects on cell and tissue processes:
- [shuanghuang shengbai affects fatty acid metabolic process] which affects the abundance of hexadecanedioic acid, in Lung, Cell Line, Tumor, Serum (PMID 36933457)
